Curated chemical-gene interactions, Comparative Toxicogenomics Database
Organism: Bos taurus

The compound results in decreased expression of mRNA:
- CYP11A1, HSD3B1, STAR (PMID 16303614)
- PRKG1 (PMID 9366573)

The compound results in decreased expression of protein:
- CYP11A1, HSD3B1, STAR (PMID 16303614)

The compound results in decreased cleavage of protein:
- CASP3 (PMID 29059224)

Compound: S-Nitroso-N-Acetylpenicillamine (MeSH D026423)
